Review of LINC00707: A Novel LncRNA and Promising Biomarker for Human Diseases
Review of LINC00707: A Novel LncRNA and Promising Biomarker for Human Diseases. Qinfan Yao, et al. Front Cell Dev Biol. 2022;10:813963. PMC8826578, F3

Regulative functions of LINC00707 in the apoptotic mechanisms of certain cell types. In lung adenocarcinoma, LINC00707 suppresses cell apoptosis by activating expression of Cdc42 or inhibiting expression of miR-145. In pneumonia, LINC00707 binds to miR-223-5p and regulates p38 mitogen-activated protein kinase (MAPK), and nuclear factor-κB (NF-κB) signaling pathways. In breast cancer, LINC00707 suppresses miR-206 expression and upregulates ESR1 expression. In bladder cancer, LINC00707 combines with miR-145 and affects expression of CDCA3. In hepatocellular carcinoma, LINC00707 mediates activity of the ERK/JNK/AKT pathway or interacts with miR-206 to regulate expression of CDK14. In spinal cord injury, LINC00707 binds to miR-30a-5p and inhibits expression of Neurod 1.

Automatic matches of the figure's words to Homo sapiens gene names (unchecked): CDC42, LINC00707, CDCA3, CDK14
Automatic matches of the figure's words to Mus musculus gene names (unchecked): Cdc42, Mir206, Cdca3, Cdk14
